MNXR109607: R05465

Reaction: D-glyceraldehyde 3-phosphate + L-arginine = N(2)-(2-carboxyethyl)-L-arginine + H(+) + phosphate
Mass and charge balanced.
Compounds:
- D-glyceraldehyde 3-phosphate (MNXM1372045; chebi:59776), C3H5O6P, charge -2, SMILES O=C[C@H](O)COP(=O)([O-])[O-]
- L-arginine (MNXM739527; chebi:32682), C6H15N4O2, charge 1, SMILES NC(=[NH2+])NCCC[C@H]([NH3+])C(=O)[O-]
- N(2)-(2-carboxyethyl)-L-arginine (MNXM1937; chebi:57304), C9H18N4O4, charge 0, SMILES NC(=[NH2+])NCCC[C@H]([NH2+]CCC(=O)[O-])C(=O)[O-]
- H(+) (MNXM1; mnx:PROTON), H, charge 1, SMILES [H+]
- phosphate (MNXM9; chebi:43474), HO4P, charge -2, SMILES [H]OP(=O)([O-])[O-]
EC numbers: 2.5.1.66 (N(2)-(2-carboxyethyl)arginine synthase)

The same reaction in each source database:
- KEGG R05465: D-Glyceraldehyde 3-phosphate + L-Arginine <=> L-N2-(2-Carboxyethyl)arginine + Orthophosphate
- MetaCyc 2.5.1.66-RXN: D-glyceraldehyde 3-phosphate + L-arginine => L-N2-(2-carboxyethyl)arginine + phosphate + 2 H+
- Rhea 10556: D-glyceraldehyde 3-phosphate + L-arginine = N(2)-(2-carboxyethyl)-L-arginine + phosphate + H(+)
- ModelSEED rxn03762 (R05465; CEA synthetase; CEAS; N2-(2-carboxyethyl)arginine synthase; N2-(2-carboxyethyl)arginine synthetase; glyceraldehyde-3-phosphate:L-arginine 2-N-(2-hydroxy-3-oxopropyl) transferase (2-carboxyethyl-forming); glyceraldehyde-3-phosphate:L-arginine N2-(2-hydroxy-3-oxopropyl) transferase (2-carboxyethyl-forming)): L-Arginine + Glyceraldehyde3-phosphate = Phosphate + H+ + L-N2-(2-Carboxyethyl)arginine
